Relations between molecules in a Homo sapiens pathway from PathBank.
The pairs below are inferred automatically from reactions and complexes. Any citations are for those, not for the pair itself.

- Each of AKR1B1, CBR1 catalyses a step that precedes the step catalysed by SPR.
- DHFR catalyses a step that precedes the step catalysed by CBR1, SPR.
- GCH1 catalyses a step that precedes the step catalysed by PTS [PMID 2500984, 3536512, 7563095, 7663943, 8068008, 8137809 and 3 more].
- GCHFR catalyses a step that precedes the step catalysed by PTS [PMID 3536512, 7563095, 7663943, 8068008, 8137809, 8307017 and 1 more].
- PTS catalyses a step that precedes the step catalysed by AKR1B1, CBR1; SPR [PMID 1883349, 3536512, 7563095, 8137809, 8307017, 10531334 and 2 more].
- SPR catalyses a step that precedes the step catalysed by DHFR [PMID 18511317, 19666465]; QDPR [PMID 7317032, 8304110].
- 5,6,7,8-tetrahydrobiopterin is consumed under control of DHFR, QDPR.
- water is consumed under control of GCH1 [PMID 2500984, 7663943, 8068008]; GCHFR [PMID 7663943, 8068008].
- Each of GTP, nucleoside 5'-triphoshate(3-), 2,5-diamino-6-ribosylamino-4(3H)pyrimidinone 5'-triphosphate is consumed under control of GCH1, GCHFR.
- 7,8-dihydroneopterin is consumed under control of CBR1, SPR.
- 6-lactoyl-5,6,7,8-tetrahydropterin is consumed under control of SPR [PMID 8304110].
- dyspropterin is consumed under control of AKR1B1, CBR1; SPR [PMID 1883349, 10727395, 14729142].
- 1-hydroxy-2-Oxopropyl tetrahydropterin is consumed under control of SPR.
- 7,8-dihydroneopterin 3'-triphosphate is consumed under control of PTS.
- 5,6,7,8-tetrahydrobiopterin is used to produce 7,8-dihydrobiopterin, 7,8-dihydroneopterin.
- Each of water, GTP is used to produce formic acid, nucleoside 5'-triphoshate(3-).
- 7,8-dihydroneopterin is used to produce DNA containing guanine, Sepiapterin.
- 6-lactoyl-5,6,7,8-tetrahydropterin is used to produce 5,6,7,8-tetrahydrobiopterin [PMID 1883349]; 1-hydroxy-2-Oxopropyl tetrahydropterin, Sepiapterin.
- dyspropterin is used to produce 6-lactoyl-5,6,7,8-tetrahydropterin [PMID 1883349, 2511841]; 1-hydroxy-2-Oxopropyl tetrahydropterin.
- 1-hydroxy-2-Oxopropyl tetrahydropterin is used to produce 6-lactoyl-5,6,7,8-tetrahydropterin.
- 7,8-dihydroneopterin 3'-triphosphate is used to produce dyspropterin, triphosphoric acid.
- nucleoside 5'-triphoshate(3-) is used to produce 2,5-diamino-6-ribosylamino-4(3H)pyrimidinone 5'-triphosphate, formic acid.
- AKR1B1 controls production of 6-lactoyl-5,6,7,8-tetrahydropterin.
- CBR1 controls production of 6-lactoyl-5,6,7,8-tetrahydropterin, Sepiapterin.
- DHFR controls production of 7,8-dihydroneopterin.
- Each of GCH1, GCHFR controls production of 2,5-diamino-6-ribosylamino-4(3H)pyrimidinone 5'-triphosphate, 7,8-dihydroneopterin 3'-triphosphate, formic acid, nucleoside 5'-triphoshate(3-).
- PTS controls production of dyspropterin [PMID 3536512, 7563095, 8137809, 8307017, 10531334, 10727395]; triphosphoric acid.
- QDPR controls production of 7,8-dihydrobiopterin.
- SPR controls production of 5,6,7,8-tetrahydrobiopterin [PMID 1883349, 10727395, 14729142]; 1-hydroxy-2-Oxopropyl tetrahydropterin, 6-lactoyl-5,6,7,8-tetrahydropterin, Sepiapterin.
- water reacts with GTP.
- Found in complexes with one another: GCH1, GCHFR.

Genes (8): AKR1B1, CBR1, DHFR, GCH1, GCHFR, PTS, QDPR, SPR
Small molecules (15): 1-hydroxy-2-Oxopropyl tetrahydropterin; 2,5-diamino-6-ribosylamino-4(3H)pyrimidinone 5'-triphosphate; 5,6,7,8-tetrahydrobiopterin; 6-lactoyl-5,6,7,8-tetrahydropterin; 7,8-dihydrobiopterin; 7,8-dihydroneopterin; 7,8-dihydroneopterin 3'-triphosphate; DNA containing guanine; GTP; Sepiapterin; dyspropterin; formic acid; nucleoside 5'-triphoshate(3-); triphosphoric acid; water

Pathway: Sepiapterin Reductase Deficiency